3-O-phospho-alpha-D-Man-(1->2)-[alpha-D-Man-(1->3)-alpha-D-Man-(1->2)-alpha-D-Man-(1->2)-alpha-D-Man-(1->2)-alpha-D-Man-(1->3)]n-alpha-D-Man-(1->3)-alpha-D-Man-(1->3)-alpha-D-Man-(1->3)-alphaGlcNAc-PP-Und (cpd47404) in ModelSEED biochemistry

formula C147H242NO86P3R, charge -4; SMILES CC(=O)N[C@H]1[C@@H](OP(=O)([O-])OP(=O)([O-])OC/C=C(/C)CC/C=C(/C)CC/C=C(/C)CC/C=C(/C)CC/C=C(/C)CC/C=C(/C)CC/C=C(/C)CC/C=C(/C)CC/C=C(\C)CC/C=C(\C)CCC=C(C)C)O[C@H](CO)[C@@H](O)[C@@H]1O[C@H]1O[C@H](CO)[C@@H](O)[C@H](O[C@H]2O[C@H](CO)[C@@H](O)[C@H](O[C@H]3O[C@H](CO)[C@@H](O)[C@H](O[C@H]4O[C@H](CO)[C@@H](O)[C@H](O)[C@@H]4O[C@H]4O[C@H](CO)[C@@H](O)[C@H](O)[C@@H]4O[C@H]4O[C@H](CO)[C@@H](O)[C@H](O)[C@@H]4O[C@H]4O[C@H](CO)[C@@H](O)[C@H](O[C@H]5O[C@H](CO)[C@@H](O)[C@H](O[C@H]6O[C@H](CO)[C@@H](O)[C@H](O)[C@@H]6O[C@H]6O[C@H](CO)[C@@H](O)[C@H](O)[C@@H]6O[C@H]6O[C@H](CO)[C@@H](O)[C@H](O)[C@@H]6O[C@H]6O[C@H](CO)[C@@H](O)[C@H](O[C@H]7O[C@H](CO)[C@@H](O)[C@H](O*O[C@H]8O[C@H](CO)[C@@H](O)[C@H](OP(=O)([O-])[O-])[C@@H]8O)[C@@H]7O)[C@@H]6O)[C@@H]5O)[C@@H]4O)[C@@H]3O)[C@@H]2O)[C@@H]1O

Synonyms: 3-O-phospho-alpha-D-mannosyl-(1->2)-[alpha-D-mannosyl-(1->3)-alpha-D-mannosyl-(1->2)-alpha-D-mannosyl-(1->2)-alpha-D-mannosyl-(1->2)-alpha-D-mannosyl-(1->3)]n-alpha-D-mannosyl-(1->3)-alpha-D-mannosyl-(1->3)-alpha-D-mannosyl-(1->3)-N-acetyl-alpha-D-glucosaminyl-diphospho-ditrans,octacis-undecaprenol

MetaCyc CPD-24282

Formed in:
- ATP + alpha-D-Man-(1->2)-[alpha-D-Man-(1->3)-alpha-D-Man-(1->2)-alpha-D-Man-(1->2)-alpha-D-Man-(1->2)-alpha-D-Man-(1->3)]n-alpha-D-Man-(1->3)-alpha-D-Man-(1->3)-alpha-D-Man-(1->3)-alphaGlcNAc-PP-Und <=> ADP + H+ + 3-O-phospho-alpha-D-Man-(1->2)-[alpha-D-Man-(1->3)-alpha-D-Man-(1->2)-alpha-D-Man-(1->2)-alpha-D-Man-(1->2)-alpha-D-Man-(1->3)]n-alpha-D-Man-(1->3)-alpha-D-Man-(1->3)-alpha-D-Man-(1->3)-alphaGlcNAc-PP-Und (rxn60104)
Consumed in:
- S-Adenosyl-L-methionine + 3-O-phospho-alpha-D-Man-(1->2)-[alpha-D-Man-(1->3)-alpha-D-Man-(1->2)-alpha-D-Man-(1->2)-alpha-D-Man-(1->2)-alpha-D-Man-(1->3)]n-alpha-D-Man-(1->3)-alpha-D-Man-(1->3)-alpha-D-Man-(1->3)-alphaGlcNAc-PP-Und <=> S-Adenosyl-homocysteine + Escherichia coli serotype O:9 O antigen (rxn57156)